semaglutide
Rattus norvegicus, Comparative Toxicogenomics Database, MeSH C000591245

Interactions in context:
- semaglutide inhibits the reaction [Lipopolysaccharides results in decreased expression of BCL2 protein] (PMID 36075570)
- semaglutide inhibits the reaction [Lipopolysaccharides results in increased cleavage of CASP3 protein] (PMID 36075570)
- semaglutide inhibits the reaction [Lipopolysaccharides results in increased expression of HDAC5 protein] (PMID 36075570)
- semaglutide inhibits the reaction [Lipopolysaccharides results in increased expression of IL6 protein] (PMID 36075570)
- semaglutide inhibits the reaction [Lipopolysaccharides results in increased expression of TNF protein] (PMID 36075570)

Effects on cell and tissue processes:
- semaglutide inhibits the reaction [Lipopolysaccharides results in increased leukocyte migration involved in inflammatory response], in Lung (PMID 36075570)
